Reaction: H2O + Butyl laurate <-> Dodecanoate + 1-Butanol (SABIO-RK)

Rhizopus oryzae: triacylglycerol lipase (EC 3.1.1.3), P61872. Source: Analysis of the catalytic mechanism of a fungal lipase using computer-aided design and structural mutants (PMID 8862551).
  H2O + Butyl laurate => 1-Butanol + Dodecanoate; rate law Michaelis-Menten; recombinant; pH 8.3, 30 °C; kcat 855 s^-1, concentration(Butyl laurate) 0.25 M
  H2O + Butyl laurate => Dodecanoate + 1-Butanol
  Butyl laurate + H2O => 1-Butanol + Dodecanoate
  Butyl laurate + H2O => Dodecanoate + 1-Butanol
  H2O + Butyl laurate => 1-Butanol + Dodecanoate